MNXR193711: reaction in the MetaNetX namespace

Reaction: UDP (MNXM1102128) + beta-D-GlcA-(1->4)-alpha-D-Gal-(1->6)-alpha-D-Man-(1->2)-alpha-D-Man-(1->3)-alpha-D-GalNAc-PP-Und (MNXM1132767) + H(+) (MNXM1) = UDP-alpha-D-glucuronate (MNXM1104890) + alpha-D-Gal-(1->6)-alpha-D-Man-(1->2)-alpha-D-Man-(1->3)-alpha-D-GalNAc-PP-Und (MNXM1132766)
Mass and charge balanced.
EC numbers: 2.4.1

The same reaction in each source database:
- MetaCyc RXN-22169: UDP-alpha-D-glucuronate + alpha-D-Gal-(1->6)-alpha-D-Man-(1->2)-alpha-D-Man-(1->3)-alpha-D-GalNAc-PP-Und => UDP + beta-D-GlcA-(1->4)-alpha-D-Gal-(1->6)-alpha-D-Man-(1->2)-alpha-D-Man-(1->3)-alpha-D-GalNAc-PP-Und + H+
